Type: complex
Organism: Homo sapiens

Targets:
- [this complex] up-regulates Chromatine_condensation (phenotype) (indirect). PMID 27098840
- [this complex] represses the expression of NOTCH2 by transcriptional regulation. PMID 31659254

Regulator: MBD3/NuRD complex
Identifier: SIGNOR-C338
Members: MTA2, MBD3, RBBP4, CHD3, MTA1, HDAC1, CHD4, RBBP7, GATAD2A, GATAD2B, HDAC2, MTA3